Organism: Homo sapiens
EC: 2.7.4.3, 2.7.4.6
Location: Cytoplasm
General function: Involved in ATP binding
Specific function: Active on AMP and dAMP with ATP as a donor. When GTP is used as phosphate donor, the enzyme phosphorylates AMP, CMP, and to a small extent dCMP.
Domains: ADK (PF00406), Dpy-30; (PF05186)

Reactions:
Adenosine triphosphate + Adenosine monophosphate = ADP (experimental data; R00127)
reaction R01547 (experimental data)

Pathways:
Purine metabolism (map00230)

Associated metabolites:
Guanosine triphosphate; Adenosine monophosphate; Adenosine triphosphate; Deoxyadenosine monophosphate; ADP; dADP

Gene Ontology:
Biological process: signal transduction; ADP biosynthetic process; ATP metabolic process; nucleobase-containing small molecule interconversion; dADP biosynthetic process; pyrimidine ribonucleotide biosynthetic process
Cellular component: cytosol; centrosome
Component: cell part; intracellular part; cytoplasm
Function: binding; catalytic activity; phosphotransferase activity, phosphate group as acceptor; transferase activity; transferase activity, transferring phosphorus-containing groups; kinase activity; nucleobase, nucleoside, nucleotide kinase activity; nucleoside binding; purine nucleoside binding; adenyl nucleotide binding; adenyl ribonucleotide binding; atp binding; adenylate kinase activity
Molecular function: ATP binding; adenylate kinase activity; cAMP-dependent protein kinase regulator activity; nucleoside kinase activity
Process: metabolic process; nitrogen compound metabolic process; cellular nitrogen compound metabolic process; nucleobase, nucleoside, nucleotide and nucleic acid metabolic process; nucleobase, nucleoside and nucleotide metabolic process; nucleoside phosphate metabolic process; nucleotide metabolic process; purine nucleotide metabolic process; purine nucleoside triphosphate metabolic process; purine ribonucleoside triphosphate metabolic process; atp metabolic process

References:
PMID 15489334, PMID 10215863

Protein: Adenylate kinase isoenzyme 5 (gene AK5, UniProt Q9Y6K8, HMDBP00652, locus 1p31); also called AK 5, ATP-AMP transphosphorylase 5